SSN2 (SGD:S000002851)
Organism: Saccharomyces cerevisiae S288C
Type: Gene Ontology causal activity model

Annotated activities:
- SSN2 acts in positive regulation of transcription by RNA polymerase II (happens during cellular response to D-galactose) [PMID 15601835]
- SSN2 acts in negative regulation of transcription by RNA polymerase II [PMID 11139488]
- SSN2 acts in positive regulation of transcription by RNA polymerase II [PMID 8524287]
- SSN2 has transcription coactivator activity [PMID 15601835]
Other statements:
- SSN2 (part of mediator complex) [PMID 15477388]